Traf3ip3 (MGI:MGI:2441706)
Organism: Mus musculus
Type: Gene Ontology causal activity model

Annotated activities:
- Traf3ip3 acts causally upstream of or within antiviral innate immune response [mutant phenotype: PMID 31390091]
- Traf3ip3 acts causally upstream of or within positive regulation of interferon-beta production [mutant phenotype: PMID 31390091]
- Traf3ip3 acts causally upstream of or within positive regulation of interferon-alpha production (input Ifna4) [mutant phenotype: PMID 31390091]
- Traf3ip3 acts causally upstream of or within obsolete regulation of protein homodimerization activity (input Irf3) [mutant phenotype: PMID 31390091]
- Traf3ip3 acts causally upstream of or within cellular response to interferon-beta [mutant phenotype: PMID 31390091]
- Traf3ip3 acts causally upstream of or within cellular response to interferon-alpha [mutant phenotype: PMID 31390091]
- Traf3ip3 has zf-TRAF domain binding; input Mavs [sequence orthology: PMID 31390091]
Other statements:
- Traf3ip3 (located in Golgi membrane) [sequence orthology: PMID 31390091]
- Traf3ip3 (located in endoplasmic reticulum membrane) [sequence orthology: PMID 31390091]
- Traf3ip3 (located in mitochondrial membrane) [sequence orthology: PMID 31390091]